Reactions and enzymes of one metabolic pathway
- phosphoglycerate mutase (2,3-diphosphoglycerate-dependent) (EC 5.4.2.11) [Homo sapiens PGAM1, PGAM2, PGAM4, BPGM; Mus musculus Pgam1, Pgam2, Bpgm; Saccharomyces cerevisiae S288C GPM1, GPM2, GPM3; Escherichia coli K-12 gpmA; Arabidopsis thaliana gpmA1, gpmA2]; phosphoglycerate mutase (2,3-diphosphoglycerate-independent) (EC 5.4.2.12) [Escherichia coli K-12 gpmI; Arabidopsis thaliana PGM1, PGM2; Bacillus subtilis subsp. subtilis str. 168 gpmI]: 2-phospho-D-glycerate = 3-phospho-D-glycerate
   note: natural substrates
   ids: KEGG R01518; MetaCyc 3PGAREARR-RXN,RXN-15513; SABIO-RK 7641; BRENDA BR17
- phosphopyruvate hydratase (EC 4.2.1.11) [Homo sapiens ENO4, ENO1, ENO3, ENO2; Mus musculus Eno4, Eno1, Eno3, Eno2; Saccharomyces cerevisiae S288C ENO1, ENO2, ERR1, ERR2, ERR3; Escherichia coli K-12 eno; Arabidopsis thaliana ENO1, ENO2, ENO3; Bacillus subtilis subsp. subtilis str. 168 eno]: 2-phospho-D-glycerate = phosphoenolpyruvate + H2O
   note: natural substrates
   ids: KEGG R00658; MetaCyc 2PGADEHYDRAT-RXN; SABIO-RK 8; BRENDA BR3384
- glucose 1-dehydrogenase (NADP+) (EC 1.1.1.119) [Homo sapiens DHDH; Mus musculus Dhdh]; D-xylose 1-dehydrogenase (NADP+, D-xylono-1,5-lactone-forming) (EC 1.1.1.179) [Homo sapiens DHDH; Mus musculus Dhdh]; aldose 1-dehydrogenase [NAD(P)+] (EC 1.1.1.359); glucose/galactose 1-dehydrogenase (EC 1.1.1.360); D-xylose 1-dehydrogenase (NADP+, D-xylono-1,4-lactone-forming) (EC 1.1.1.424); glucose 1-dehydrogenase [NAD(P)+] (EC 1.1.1.47) [Homo sapiens H6PD; Mus musculus H6pd; Escherichia coli K-12 ygfF; Bacillus subtilis subsp. subtilis str. 168 ycdF, gdh]; trans-1,2-dihydrobenzene-1,2-diol dehydrogenase (EC 1.3.1.20) [Homo sapiens AKR1C1, AKR1C2, DHDH; Mus musculus Dhdh]: D-glucose + NADP+ = D-glucono-1,5-lactone + NADPH + H+
   note: NAD+ (see R01520); natural substrates
   ids: KEGG R01521,R07147; MetaCyc GLUCOSE-1-DEHYDROGENASE-NADP+-RXN,GLUCOSE-1-DEHYDROGENASE-RXN; SABIO-RK 1690,7782; BRENDA BR29184,BS355808
- gluconolactonase (EC 3.1.1.17) [Homo sapiens RGN; Mus musculus Rgn]; dihydrocoumarin hydrolase (EC 3.1.1.35): D-glucono-1,5-lactone + H2O = D-gluconate
   note: natural substrates
   ids: KEGG R01519; MetaCyc GLUCONOLACT-RXN; BRENDA BR10647
- gluconate/galactonate dehydratase (EC 4.2.1.140); gluconate dehydratase (EC 4.2.1.39); xylonate dehydratase (EC 4.2.1.82) [Escherichia coli K-12 yagF, yjhG]; dihydroxy-acid dehydratase (EC 4.2.1.9) [Saccharomyces cerevisiae S288C ILV3; Escherichia coli K-12 ilvD; Arabidopsis thaliana DHAD; Bacillus subtilis subsp. subtilis str. 168 ilvD]: D-gluconate = 2-dehydro-3-deoxy-D-gluconate + H2O
   note: natural substrates
   ids: KEGG R01538; MetaCyc GLUCONATE-DEHYDRATASE-RXN; SABIO-RK 1703; BRENDA BR418
- 2-dehydro-3-deoxyglucono/galactono-kinase (EC 2.7.1.178); 2-dehydro-3-deoxygluconokinase (EC 2.7.1.45) [Escherichia coli K-12 kdgK; Bacillus subtilis subsp. subtilis str. 168 kdgK]; dehydrogluconokinase (EC 2.7.1.13): ATP + 2-dehydro-3-deoxy-D-gluconate = ADP + 2-dehydro-3-deoxy-6-phospho-D-gluconate
   note: natural substrates
   ids: KEGG R01541; MetaCyc DEOXYGLUCONOKIN-RXN; SABIO-RK 1705; BRENDA BR47415
- 2-dehydro-3-deoxy-phosphogluconate aldolase (EC 4.1.2.14) [Escherichia coli K-12 eda; Bacillus subtilis subsp. subtilis str. 168 kdgA]; 2-dehydro-3-deoxyglucarate aldolase (EC 4.1.2.20) [Escherichia coli K-12 garL]; 2-dehydro-3-deoxy-D-gluconate aldolase (EC 4.1.2.51) [Escherichia coli K-12 yagE]; 2-dehydro-3-deoxy-phosphogluconate/2-dehydro-3-deoxy-6-phosphogalactonate aldolase (EC 4.1.2.55): 2-dehydro-3-deoxy-6-phospho-D-gluconate = pyruvate + D-glyceraldehyde 3-phosphate
   note: natural substrates
   ids: KEGG R05605; MetaCyc KDPGALDOL-RXN; BRENDA BR345,BS416125
- pyruvate kinase (EC 2.7.1.40) [Homo sapiens PKM, PKLR; Mus musculus Pkm, Pklr; Saccharomyces cerevisiae S288C CDC19, PYK2; Escherichia coli K-12 pykF, pykA; Arabidopsis thaliana At4g26390, PKP1, PKP2, PKP3, PKP4; Bacillus subtilis subsp. subtilis str. 168 pyk]: ATP + pyruvate = ADP + phosphoenolpyruvate
   note: natural substrates
   ids: KEGG R00200; MetaCyc PEPDEPHOS-RXN; SABIO-RK 9; BRENDA BR47778
- D-glyceraldehyde dehydrogenase (NADP+) (EC 1.2.1.89); glyceraldehyde-3-phosphate dehydrogenase (NADP+) (EC 1.2.1.9) [Arabidopsis thaliana ALDH11A3]; glyceraldehyde-3-phosphate dehydrogenase [NAD(P)+] (EC 1.2.1.90): D-glyceraldehyde 3-phosphate + NADP+ + H2O = 3-phospho-D-glycerate + NADPH + H+
   note: natural substrates
   ids: KEGG R01058; MetaCyc 1.2.1.9-RXN,RXN-15754; SABIO-RK 10272,1334,9114; BRENDA BR29425,BS397079,BS451464
- glyceraldehyde-3-phosphate dehydrogenase (phosphorylating) (EC 1.2.1.12) [Homo sapiens GAPDHS, GAPDH; Mus musculus Gapdhs, Gapdh; Saccharomyces cerevisiae S288C TDH1, TDH2, TDH3; Escherichia coli K-12 gapA; Arabidopsis thaliana GAPC1, GAPC2, GAPCP1, GAPCP2; Bacillus subtilis subsp. subtilis str. 168 gapA]; aldehyde dehydrogenase (NAD+) (EC 1.2.1.3) [Homo sapiens ALDH1A1, ALDH1B1, ALDH3A2, ALDH3B2, ALDH7A1, ALDH9A1, ALDH2; Mus musculus Aldh1a1, Aldh1a7, Aldh1b1, Aldh3a2, Aldh3b2, Aldh3b3, Aldh7a1, Aldh9a1, Aldh2; Saccharomyces cerevisiae S288C ALD2, ALD3, HFD1; Arabidopsis thaliana ALDH22A1, ALDH2B4, ALDH2B7, ALDH2C4, ALDH3F1, ALDH3H1, ALDH3I1, ALDH7B4; Bacillus subtilis subsp. subtilis str. 168 ywdH, aldX, dhaS, aldY]; aldehyde dehydrogenase [NAD(P)+] (EC 1.2.1.5) [Homo sapiens ALDH3A1, ALDH3B1; Mus musculus Aldh3a1, Aldh3b1; Saccharomyces cerevisiae S288C ALD4]; L-glutamate gamma-semialdehyde dehydrogenase (EC 1.2.1.88) [Homo sapiens ALDH4A1; Mus musculus Aldh4a1; Saccharomyces cerevisiae S288C PUT2; Escherichia coli K-12 putA; Arabidopsis thaliana ALDH12A1; Bacillus subtilis subsp. subtilis str. 168 putC, rocA]; glyceraldehyde-3-phosphate dehydrogenase (NADP+) (EC 1.2.1.9) [Arabidopsis thaliana ALDH11A3]; glyceraldehyde-3-phosphate dehydrogenase [NAD(P)+] (EC 1.2.1.90): D-glyceraldehyde 3-phosphate + NAD+ + H2O = 3-phospho-D-glycerate + NADH + 2 H+
   note: natural substrates
   ids: MetaCyc RXN-15754_WOP,RXN-3443; SABIO-RK 12200,13347; BRENDA BR51101_WOP,BS231511
Gene names in square brackets are Swiss-Prot proteins with that EC number.

Pathway: Entner-Doudoroff pathway III (semi-phosphorylative) (MetaCyc pathway; reactions matched in BKMS-react)